N,N-di-n-propyldopamine
Canis lupus familiaris, Comparative Toxicogenomics Database, MeSH C020895

Effects on cell and tissue processes:
- N,N-di-n-propyldopamine results in decreased regulation of blood pressure, in Cardiovascular System (PMID 6747837)
- Sulpiride inhibits the reaction [N,N-di-n-propyldopamine results in decreased regulation of blood pressure], in Cardiovascular System (PMID 6747837)
- Haloperidol inhibits the reaction [N,N-di-n-propyldopamine results in increased vasodilation], in Kidney, Blood Vessels (PMID 702336)
- Hexamethonium inhibits the reaction [N,N-di-n-propyldopamine results in increased vasodilation], in Femur, Blood Vessels (PMID 702336)
- Metoclopramide inhibits the reaction [N,N-di-n-propyldopamine results in increased vasodilation], in Kidney, Blood Vessels (PMID 702336)
- N,N-di-n-propyldopamine results in increased vasodilation, in Kidney, Blood Vessels (PMID 702336)
- N,N-di-n-propyldopamine results in increased vasodilation, in Femur, Blood Vessels (PMID 702336)
- Phenoxybenzamine inhibits the reaction [N,N-di-n-propyldopamine results in increased vasodilation], in Femur, Blood Vessels (PMID 702336)
